Organism: Homo sapiens
Source: CORUM
Cell line: COS7 cells
Purification: anti tag coimmunoprecipitation
Reference: PMID 18203720

Subunits (4):
- FBXO27 (F-box protein 27): F-box only protein 27
- CUL1 (cullin 1): Cullin-1
- SKP1 (S-phase kinase associated protein 1): S-phase kinase-associated protein 1
- RBX1 (ring-box 1): E3 ubiquitin-protein ligase RBX1

Complex: Ubiquitin E3 ligase (CUL1, FBXO27, RBX1, SKP1)
A family of ubiquitin ligase subunits (FBXO2, FBXO6, FBXO17, FBXO27, and FBXO44) target glycoproteins through their attached glycans. Each family member has differing specificity for glycosylated substrates.
Functions: ubiquitin-dependent protein catabolic process; glycoprotein catabolic process; ERAD pathway
